Plcg2: innate immunity interactions
Curated in InnateDB. Organism: Mus musculus.

- Blnk interacts with Plcg2 (physical association). coimmunoprecipitation, B cell, B-cell lymphoma cell, PMID 19150402
- Btk interacts with Plcg2 (physical association). coimmunoprecipitation, B cell, B-cell lymphoma cell, PMID 19150402
- Plcg2 interacts with Mertk (physical association). coimmunoprecipitation, macrophage, ascites, PMID 14704368
- Syk interacts with Plcg2 (physical association). coimmunoprecipitation, B cell, B-cell lymphoma cell, PMID 19150402
- Tal1 interacts with Plcg2 (physical association; Plcg2 dna). chromatin immunoprecipitation assay, hematopoietic progenitor cell, hematopoietic cell line, PMID 19346495